Cysteine, S-methyl- (cpd28135) in ModelSEED biochemistry

formula C4H9NO2S, charge 0, mass 135.0; SMILES CSC[C@H]([NH3+])C(=O)[O-]; InChIKey IDIDJDIHTAOVLG-VKHMYHEASA-N

Synonyms: S-methyl-L-cysteine; L-Cysteine, S-methyl-; S-Methyl-L-cysteine; S-Methylcysteine

MetaCyc S-METHYL-L-CYSTEINE

Formed in:
- H2O2 + 3-methylsulfinyl-L-alanine => H2O + O2 + Cysteine, S-methyl- (rxn25224)
- H2O + gamma-L-glutamyl-(S)-methyl-L-cysteine <=> L-Glutamate + Cysteine, S-methyl- (rxn48510)
- H2O [inside] + ATP [inside] + Cysteine, S-methyl- [outside] => ADP [inside] + Phosphate [inside] + H+ [inside] + Cysteine, S-methyl- [inside] (rxn58453)